CSNK2B
Organism: Homo sapiens
Modification: phosphorylation
Protein name: Casein kinase II subunit beta

Substrates and sites (the sources may list a subunit or partner of the modifying enzyme):
- ATF4: Ser215 [PhosphoSite, SIGNOR; PMID 23123191]
- BID: Thr59 [HPRD, KEA, SIGNOR; PMID 11583622]; Ser64 [HPRD, KEA, SIGNOR; PMID 11583622]; Thr105 [HPRD, KEA, PhosphoSite, phosphoELM; PMID 11583622]; Ser110 [HPRD, KEA, phosphoELM; PMID 11583622]
- BRCA1: Ser389 [KEA; PMID 10403822]; Ser428 [KEA; PMID 10403822]; Ser430 [KEA; PMID 10403822]; Ser468 [KEA; PMID 10403822]; Ser1572 [KEA, SIGNOR; PMID 10403822]; Ser1593 [HPRD, PhosphoSite]
- CACNA1S: Ser1575 [SIGNOR; PMID 20937870]
- CCDC106: Ser130 [PhosphoSite]; Ser147 [PhosphoSite]
- CD163: Ser1085 [HPRD, KEA, SIGNOR; PMID 11298324]
- CDC34: Ser203 [HPRD, KEA, PhosphoSite, SIGNOR, phosphoELM; PMID 11546811]; Ser222 [HPRD, KEA, PhosphoSite, SIGNOR, phosphoELM; PMID 11546811]; Ser231 [HPRD, KEA, PhosphoSite, SIGNOR, phosphoELM; PMID 11546811, 12037680]; Thr233 [HPRD, KEA, PhosphoSite, SIGNOR, phosphoELM; PMID 11546811]; Ser236 [HPRD, KEA, PhosphoSite, SIGNOR, phosphoELM; PMID 11546811, 12037680]
- CSNK2B: Ser2 [HPRD, KEA, SIGNOR, phosphoELM; PMID 18691976, 1939094, 19651622, 20068231, 17081983]; Ser3 [HPRD, KEA, RLIMS-P, phosphoELM; PMID 18691976, 1939094, 19651622, 20068231, 17081983, 8119294]
- CTDP1: Ser575 [HPRD, KEA, PhosphoSite, SIGNOR, phosphoELM; PMID 12591939]; Ser740 [HPRD, KEA, PhosphoSite, SIGNOR, phosphoELM; PMID 12591939, 18669648, 19664994, 19664995, 15302935]
- CTNNB1: Ser29 [HPRD, KEA, PhosphoSite, SIGNOR; PMID 12432063]; Thr102 [HPRD, KEA, PhosphoSite, SIGNOR, phosphoELM; PMID 12432063]; Thr112 [HPRD, KEA, PhosphoSite, SIGNOR, phosphoELM; PMID 12432063]
- DLG3: Ser295 [PhosphoSite]
- EIF5: Ser174 [HPRD, KEA, SIGNOR; PMID 11861906]; Ser389 [HPRD, KEA, PhosphoSite, SIGNOR, phosphoELM; PMID 11861906, 17287340, 18452278, 18669648, 18691976, 19413330, 19415658, 19651622, 20068231, 16227438, 17081983]; Ser390 [HPRD, KEA, PhosphoSite, SIGNOR, phosphoELM; PMID 11861906, 17287340, 18452278, 18669648, 18691976, 19413330, 19415658, 19651622, 20068231, 16227438, 17081983]
- FADD: Ser200 [PhosphoSite]
- FGF14: Ser228 [SIGNOR; PMID 26917740]; Ser230 [SIGNOR; PMID 26917740]
- HOXB6: Ser214 [HPRD, KEA, PhosphoSite, SIGNOR, phosphoELM; PMID 10327653, 19413330, 19664994]
- IKZF1: Ser13 [SIGNOR; PMID 21750978]; Thr23 [SIGNOR; PMID 21750978]; Ser63 [SIGNOR; PMID 21750978]; Ser101 [SIGNOR; PMID 21750978]; Ser295 [SIGNOR; PMID 21750978]
- IRS1: Ser24 [HPRD, KEA, PhosphoSite, SIGNOR, phosphoELM; PMID 15849359, 8349691]; Thr88 [HPRD, KEA, SIGNOR; PMID 8349691]; Ser99 [HPRD, KEA, SIGNOR; PMID 8349691]; Ser330 [HPRD, KEA, PhosphoSite, SIGNOR; PMID 8349691]; Thr502 [SIGNOR; PMID 8349691]; Thr811 [HPRD, KEA, SIGNOR; PMID 8349691]
- MME: Ser6 [HPRD, KEA, PhosphoSite, SIGNOR; PMID 18578522, 20166139, 8943850]; Thr25 [KEA; PMID 8943850]
- MYH9: Ser1916 [PhosphoSite]
- NCF1: Ser208 [KEA; PMID 11485312, 11535139]; Ser283 [KEA; PMID 11485312, 11535139]; Ser348 [KEA; PMID 11485312, 11535139, 15629715, 8089108, 8626435]
- OCLN: Thr404 [HPRD, KEA, PhosphoSite, SIGNOR, phosphoELM; PMID 12804768]; Ser408 [HPRD, KEA, PhosphoSite, SIGNOR, phosphoELM; PMID 12804768, 20166139]
- RAD17: Ser678 [PhosphoSite]
- RNF7: Thr10 [HPRD, KEA, PhosphoSite, SIGNOR, phosphoELM; PMID 12748192]
- SCN2A: Ser1112 [SIGNOR; PMID 19064667]; Ser1124 [SIGNOR; PMID 19064667]; Ser1126 [SIGNOR; PMID 19064667]
- SEC63: Ser574 [PhosphoSite, SIGNOR; PMID 23287549]; Ser576 [PhosphoSite, SIGNOR; PMID 23287549]; Ser748 [PhosphoSite, SIGNOR; PMID 23287549]
- SET: Ser9 [SIGNOR; PMID 23374587]
- SNAI1: Ser92 [PhosphoSite]
- SORT1: Ser825 [PhosphoSite]
- SRPK1: Ser51 [HPRD, KEA, PhosphoSite, phosphoELM; PMID 12565829, 17081983]; Ser222 [KEA; PMID 12565829, 17081983]; Ser555 [KEA, PhosphoSite, phosphoELM; PMID 12565829]; Ser726 [KEA; PMID 12565829]
- TP53: Thr18 [HPRD, KEA, PhosphoSite, phosphoELM; PMID 10747897, 10951572, 11709713, 11883897, 10606744, 10673501, 11551930]; Ser392 [PhosphoSite]
- USO1: Ser942 [HPRD, KEA, SIGNOR; PMID 10931861, 11396975, 18452278, 18669648, 19413330, 19415658, 19651622, 19664995, 20068231, 20166139, 9478999]